# Cytochrome c-1 (gene CYC1, UniProt Q7YRA7, BMDBP01527)

Organism: Bos taurus
Type: enzyme
General function: Energy production and conversion

## Associated metabolites
Heme